MNXR156352: 3HIBUP Sitr

Reaction: 3-hydroxy S-ibuprofen (MNXM1091804) [side 1] = 3-hydroxy S-ibuprofen (MNXM1091804) [side 2]
Mass and charge balanced. Transport between compartments.

The same reaction in each source database:
- BiGG 3HIBUP_Sitr (3HIBUP Sitr): 3-hydroxy S-ibuprofen [cytosol] = 3-hydroxy S-ibuprofen [endoplasmic reticulum]
- BiGG 3HIBUP_Sthv (Release of S-3-hydroxy-ibuprofen into hepatic vein): 3-hydroxy S-ibuprofen [extracellular] = 3-hydroxy S-ibuprofen [cytosol]
- BiGG EX_3hibup__S_e (Exchange reaction for S-3-hydroxy-ibuprofen in hepatic vein): 3-hydroxy S-ibuprofen [model boundary] = 3-hydroxy S-ibuprofen [extracellular]
